Organism: Homo sapiens

Regulation collected from pathway and interaction resources:
- C1QBP (Complement component 1 Q subcomponent-binding protein, mitochondrial) inhibits [this gene product] [SIGNOR; PMID 28018340]
- Binding partners, no direction known: C1QA [HINT, HPRD, Lit-BM-17, Wang; PMID 12960167, 18250442, 20548024, 21054788, 28325905, 29449492, 32849513]; C1QB [HINT, HPRD, SPIKE, Wang; PMID 12960167, 18250442, 20548024, 29449492, 32849513, 16189514]; C1R [HINT, Wang; PMID 30923526, 31749804]; C1S [HINT, Wang; PMID 30923526, 31749804]; PTX3 [HINT, HPRD, InnateDB; PMID 12645945, 19050261, 19632990, 21490156, 30923526]

Intercellular roles and location: ecm, extracellular, secreted

Target: C1QC
Identifier: P02747
Protein name: Complement C1q subcomponent subunit C